Reaction: (5Z,11Z,14Z)-(8S,9S,10R)-10-hydroxy-8,9-epoxyicosa-5,11,14-trienoate = (8S)-hydroperoxy-(5Z,9E,11Z,14Z)-eicosatetraenoate
Mass and charge balanced.
Compounds:
- (5Z,11Z,14Z)-(8S,9S,10R)-10-hydroxy-8,9-epoxyicosa-5,11,14-trienoate (MNXM165303; metacycM:CPD-15859), C20H31O4, charge -1, SMILES CCCCC/C=C\C/C=C\[C@@H](O)[C@@H]1O[C@H]1C/C=C\CCCC(=O)[O-]
- (8S)-hydroperoxy-(5Z,9E,11Z,14Z)-eicosatetraenoate (MNXM91461; chebi:75322), C20H31O4, charge -1, SMILES CCCCC/C=C\C/C=C\C=C\[C@H](C/C=C\CCCC(=O)[O-])OO

The same reaction in each source database:
- MetaCyc: (8S)-HpETE => (5Z,11Z,14Z)-(8S,9S,10R)-10-hydroxy-8,9-epoxyicosa-5,11,14-trienoate
- ModelSEED: 8(S)-HPETE = (5Z,11Z,14Z)-(8S,9S,10R)-10-hydroxy-8,9-epoxyicosa-5,11,14-trienoate

Names: hydroperoxy icosatetraenoate isomerase
EC numbers: 5.4.4.7 (hydroperoxy icosatetraenoate isomerase)
Source identifiers: MetaCyc RXN-14953, ModelSEED rxn41962
MetaNetX MNXR119032
